Pathway: Mycotoxin biosynthesis
Organism: Ustilaginoidea virens (Rice false smut fungus) (Villosiclava virens)

Class: Mycotoxin biosynthesis

Member: Cytochrome P450 monooxygenase ustC, gene ustC, UniProt A0A0A1VAM4, EC 1.-.-.-
  Cofactors: heme
  Location: Membrane; Single-pass membrane protein
  Function: Cytochrome P450 monooxygenase; part of the gene cluster that mediates the biosynthesis of the secondary metabolites ustiloxins A and B, antimitotic tetrapeptides (PubMed:25414363). The precusor ustA is first processed by the subtilisin-like endoprotease kexB that is outside the ustiloxin B gene cluster, at the C-terminal side of Arg-Lys, after transfer to Golgi apparatus through the endoplasmic reticulum (ER). Cleavage by kexB generates the 8 precursor peptides. To process the precursor peptides further, at least two peptidases are necessary to cleave the N-terminal and C-terminal sides of the Tyr-Ala-Ile-Gly and Tyr-Val-Ile-Gly core peptides which serve as backbone for the synthesis of ustiloxins A and B, through cyclization and modification of the tyrosine. Macrocyclization of the core peptides derived from ustA requires the tyrosinase ustQ, as well as the homologous oxidases ustYa and ustYb, and leads to the production of the first cyclization product. This one is N-desmethylustiloxin F in the case of ustiloxin B production. For the formation of N-desmethylustiloxin F, three oxidation steps are required, hydroxylation at the benzylic position, hydroxylation at either the aromatic ring of Tyr or beta-position of Ile, and oxidative cyclization. UstQ may catalyze the oxidation of a phenol moiety, whereas the ustYa and ustYb are most likely responsible for the remaining two-step oxidations. N-desmethylustiloxin F is then methylated by ustM to yield ustiloxin F which in turn substrate of the cytochrome P450 monooxygenase ustC which catalyzes the formation of S-deoxyustiloxin H. The flavoprotein monooxygenases ustF1 and ustF2 then participate in the modification of the side chain of S-deoxyustiloxin H, leading to the synthesis of an oxime intermediate, via ustiloxin H. Finally, carboxylative dehydration performed by the cysteine desulfurase-like protein ustD yields ustiloxin B (By similarity). The biosynthetic pathway for ustiloxin A is likely similar; only the core peptide changes (Tyr-Val-Ile-Gly) (Probable).
  Evidence for the pathway: curator inference (PMID:25414363)
Member: Cysteine desulfurase-like protein ustD, gene ustD, UniProt A0A8E5HUH4, EC 2.-.-.-
  Cofactors: pyridoxal 5'-phosphate
  Function: Cysteine desulfurase-like protein; part of the gene cluster that mediates the biosynthesis of the secondary metabolites ustiloxins A and B, antimitotic tetrapeptides (PubMed:25414363). The precusor ustA is first processed by the subtilisin-like endoprotease kexB that is outside the ustiloxin B gene cluster, at the C-terminal side of Arg-Lys, after transfer to Golgi apparatus through the endoplasmic reticulum (ER). Cleavage by kexB generates the 8 precursor peptides. To process the precursor peptides further, at least two peptidases are necessary to cleave the N-terminal and C-terminal sides of the Tyr-Ala-Ile-Gly and Tyr-Val-Ile-Gly core peptides which serve as backbone for the synthesis of ustiloxins A and B, through cyclization and modification of the tyrosine. Macrocyclization of the core peptides derived from ustA requires the tyrosinase ustQ, as well as the homologous oxidases ustYa and ustYb, and leads to the production of the first cyclization product. This one is N-desmethylustiloxin F in the case of ustiloxin B production. For the formation of N-desmethylustiloxin F, three oxidation steps are required, hydroxylation at the benzylic position, hydroxylation at either the aromatic ring of Tyr or beta-position of Ile, and oxidative cyclization. UstQ may catalyze the oxidation of a phenol moiety, whereas the ustYa and ustYb are most likely responsible for the remaining two-step oxidations. N-desmethylustiloxin F is then methylated by ustM to yield ustiloxin F which in turn substrate of the cytochrome P450 monooxygenase ustC which catalyzes the formation of S-deoxyustiloxin H. The flavoprotein monooxygenases ustF1 and ustF2 then participate in the modification of the side chain of S-deoxyustiloxin H, leading to the synthesis of an oxime intermediate, via ustiloxin H. Finally, carboxylative dehydration performed by the cysteine desulfurase-like protein ustD yields ustiloxin B (By similarity). The biosynthetic pathway for ustiloxin A is likely similar; only the core peptide changes (Tyr-Val-Ile-Gly) (Probable).
  Evidence for the pathway: curator inference (PMID:25414363)
Member: Flavin-containing monooxygenase ustF2, gene ustF2, UniProt A0A8E5HV34, EC 1.8.-.-
  Function: Flavin-containing monooxygenase; part of the gene cluster that mediates the biosynthesis of the secondary metabolites ustiloxins A and B, antimitotic tetrapeptides (PubMed:25414363). The precusor ustA is first processed by the subtilisin-like endoprotease kexB that is outside the ustiloxin B gene cluster, at the C-terminal side of Arg-Lys, after transfer to Golgi apparatus through the endoplasmic reticulum (ER). Cleavage by kexB generates the 8 precursor peptides. To process the precursor peptides further, at least two peptidases are necessary to cleave the N-terminal and C-terminal sides of the Tyr-Ala-Ile-Gly and Tyr-Val-Ile-Gly core peptides which serve as backbone for the synthesis of ustiloxins A and B, through cyclization and modification of the tyrosine. Macrocyclization of the core peptides derived from ustA requires the tyrosinase ustQ, as well as the homologous oxidases ustYa and ustYb, and leads to the production of the first cyclization product. This one is N-desmethylustiloxin F in the case of ustiloxin B production. For the formation of N-desmethylustiloxin F, three oxidation steps are required, hydroxylation at the benzylic position, hydroxylation at either the aromatic ring of Tyr or beta-position of Ile, and oxidative cyclization. UstQ may catalyze the oxidation of a phenol moiety, whereas the ustYa and ustYb are most likely responsible for the remaining two-step oxidations. N-desmethylustiloxin F is then methylated by ustM to yield ustiloxin F which in turn substrate of the cytochrome P450 monooxygenase ustC which catalyzes the formation of S-deoxyustiloxin H. The flavoprotein monooxygenases ustF1 and ustF2 then participate in the modification of the side chain of S-deoxyustiloxin H, leading to the synthesis of an oxime intermediate, via ustiloxin H. Finally, carboxylative dehydration performed by the cysteine desulfurase-like protein ustD yields ustiloxin B (By similarity). The biosynthetic pathway for ustiloxin A is likely similar; only the core peptide changes (Tyr-Val-Ile-Gly) (Probable).
  Evidence for the pathway: curator inference (PMID:25414363)
Member: Methyltransferase ustM, gene ustM, UniProt A0A8E5MIP6, EC 2.1.1.-
  Function: Methyltransferase; part of the gene cluster that mediates the biosynthesis of the secondary metabolites ustiloxins A and B, antimitotic tetrapeptides (PubMed:25414363). The precusor ustA is first processed by the subtilisin-like endoprotease kexB that is outside the ustiloxin B gene cluster, at the C-terminal side of Arg-Lys, after transfer to Golgi apparatus through the endoplasmic reticulum (ER). Cleavage by kexB generates the 8 precursor peptides. To process the precursor peptides further, at least two peptidases are necessary to cleave the N-terminal and C-terminal sides of the Tyr-Ala-Ile-Gly and Tyr-Val-Ile-Gly core peptides which serve as backbone for the synthesis of ustiloxins A and B, through cyclization and modification of the tyrosine. Macrocyclization of the core peptides derived from ustA requires the tyrosinase ustQ, as well as the homologous oxidases ustYa and ustYb, and leads to the production of the first cyclization product. This one is N-desmethylustiloxin F in the case of ustiloxin B production. For the formation of N-desmethylustiloxin F, three oxidation steps are required, hydroxylation at the benzylic position, hydroxylation at either the aromatic ring of Tyr or beta-position of Ile, and oxidative cyclization. UstQ may catalyze the oxidation of a phenol moiety, whereas the ustYa and ustYb are most likely responsible for the remaining two-step oxidations. N-desmethylustiloxin F is then methylated by ustM to yield ustiloxin F which in turn substrate of the cytochrome P450 monooxygenase ustC which catalyzes the formation of S-deoxyustiloxin H. The flavoprotein monooxygenases ustF1 and ustF2 then participate in the modification of the side chain of S-deoxyustiloxin H, leading to the synthesis of an oxime intermediate, via ustiloxin H. Finally, carboxylative dehydration performed by the cysteine desulfurase-like protein ustD yields ustiloxin B (By similarity). The biosynthetic pathway for ustiloxin A is likely similar; only the core peptide changes (Tyr-Val-Ile-Gly) (Probable).
  Evidence for the pathway: curator inference (PMID:25414363)
Member: Pyridoxamine 5'-phosphate oxidase family protein ustO, gene ustO, UniProt A0A063BRC4, EC 1.-.-.-
  Cofactors: FMN
  Function: Pyridoxamine 5'-phosphate oxidase family protein; part of the gene cluster that mediates the biosynthesis of the secondary metabolites ustiloxins A and B, antimitotic tetrapeptides (PubMed:25414363). The precusor ustA is first processed by the subtilisin-like endoprotease kexB that is outside the ustiloxin B gene cluster, at the C-terminal side of Arg-Lys, after transfer to Golgi apparatus through the endoplasmic reticulum (ER). Cleavage by kexB generates the 8 precursor peptides. To process the precursor peptides further, at least two peptidases are necessary to cleave the N-terminal and C-terminal sides of the Tyr-Ala-Ile-Gly and Tyr-Val-Ile-Gly core peptides which serve as backbone for the synthesis of ustiloxins A and B, through cyclization and modification of the tyrosine. Macrocyclization of the core peptides derived from ustA requires the tyrosinase ustQ, as well as the homologous oxidases ustYa and ustYb, and leads to the production of the first cyclization product. This one is N-desmethylustiloxin F in the case of ustiloxin B production. For the formation of N-desmethylustiloxin F, three oxidation steps are required, hydroxylation at the benzylic position, hydroxylation at either the aromatic ring of Tyr or beta-position of Ile, and oxidative cyclization. UstQ may catalyze the oxidation of a phenol moiety, whereas the ustYa and ustYb are most likely responsible for the remaining two-step oxidations. N-desmethylustiloxin F is then methylated by ustM to yield ustiloxin F which in turn substrate of the cytochrome P450 monooxygenase ustC which catalyzes the formation of S-deoxyustiloxin H. The flavoprotein monooxygenases ustF1 and ustF2 then participate in the modification of the side chain of S-deoxyustiloxin H, leading to the synthesis of an oxime intermediate, via ustiloxin H. Finally, carboxylative dehydration performed by the cysteine desulfurase-like protein ustD yields ustiloxin B (By similarity). The biosynthetic pathway for ustiloxin A is likely similar; only the core peptide changes (Tyr-Val-Ile-Gly) (Probable).
  Evidence for the pathway: curator inference (PMID:25414363)
Member: Tyrosinase ustQ, gene ustQ, UniProt A0A8E5HUS5, EC 1.14.18.1
  2 L-dopa + O2 = 2 L-dopaquinone + 2 H2O [RHEA:34287]
  L-tyrosine + O2 = L-dopaquinone + H2O [RHEA:18117]
  Cofactors: Cu(2+)
  Location: Membrane; Single-pass membrane protein
  Evidence for the pathway: curator inference (PMID:25414363)
Member: Glutathione S-transferase-like protein ustS, gene ustS, UniProt A0A8E5HUE8, EC 2.5.1.-
  Function: Glutathione S-transferase-like protein; part of the gene cluster that mediates the biosynthesis of the secondary metabolites ustiloxins A and B, antimitotic tetrapeptides (PubMed:25414363). The precusor ustA is first processed by the subtilisin-like endoprotease kexB that is outside the ustiloxin B gene cluster, at the C-terminal side of Arg-Lys, after transfer to Golgi apparatus through the endoplasmic reticulum (ER). Cleavage by kexB generates the 8 precursor peptides. To process the precursor peptides further, at least two peptidases are necessary to cleave the N-terminal and C-terminal sides of the Tyr-Ala-Ile-Gly and Tyr-Val-Ile-Gly core peptides which serve as backbone for the synthesis of ustiloxins A and B, through cyclization and modification of the tyrosine. Macrocyclization of the core peptides derived from ustA requires the tyrosinase ustQ, as well as the homologous oxidases ustYa and ustYb, and leads to the production of the first cyclization product. This one is N-desmethylustiloxin F in the case of ustiloxin B production. For the formation of N-desmethylustiloxin F, three oxidation steps are required, hydroxylation at the benzylic position, hydroxylation at either the aromatic ring of Tyr or beta-position of Ile, and oxidative cyclization. UstQ may catalyze the oxidation of a phenol moiety, whereas the ustYa and ustYb are most likely responsible for the remaining two-step oxidations. N-desmethylustiloxin F is then methylated by ustM to yield ustiloxin F which in turn substrate of the cytochrome P450 monooxygenase ustC which catalyzes the formation of S-deoxyustiloxin H. The flavoprotein monooxygenases ustF1 and ustF2 then participate in the modification of the side chain of S-deoxyustiloxin H, leading to the synthesis of an oxime intermediate, via ustiloxin H. Finally, carboxylative dehydration performed by the cysteine desulfurase-like protein ustD yields ustiloxin B (By similarity). The biosynthetic pathway for ustiloxin A is likely similar; only the core peptide changes (Tyr-Val-Ile-Gly) (Probable).
  Evidence for the pathway: curator inference (PMID:25414363)
Member: Efflux pump ustT, gene ustT, UniProt A0A0A1VAA1
  Location: Cell membrane; Multi-pass membrane protein
  Function: Efflux pump; part of the gene cluster that mediates the biosynthesis of the secondary metabolites ustiloxins A and B, antimitotic tetrapeptides (PubMed:25414363). Probably involved in self-resistance through the export of ustiloxins (By similarity).
  Evidence for the pathway: curator inference (PMID:25414363)
Member: Oxidase ustYa, gene ustYa, UniProt A0A8E5HUD4, EC 1.-.-.-
  Location: Membrane; Single-pass membrane protein
  Function: Oxidase; part of the gene cluster that mediates the biosynthesis of the secondary metabolites ustiloxins A and B, antimitotic tetrapeptides (PubMed:25414363). The precusor ustA is first processed by the subtilisin-like endoprotease kexB that is outside the ustiloxin B gene cluster, at the C-terminal side of Arg-Lys, after transfer to Golgi apparatus through the endoplasmic reticulum (ER). Cleavage by kexB generates the 8 precursor peptides. To process the precursor peptides further, at least two peptidases are necessary to cleave the N-terminal and C-terminal sides of the Tyr-Ala-Ile-Gly and Tyr-Val-Ile-Gly core peptides which serve as backbone for the synthesis of ustiloxins A and B, through cyclization and modification of the tyrosine. Macrocyclization of the core peptides derived from ustA requires the tyrosinase ustQ, as well as the homologous oxidases ustYa and ustYb, and leads to the production of the first cyclization product. This one is N-desmethylustiloxin F in the case of ustiloxin B production. For the formation of N-desmethylustiloxin F, three oxidation steps are required, hydroxylation at the benzylic position, hydroxylation at either the aromatic ring of Tyr or beta-position of Ile, and oxidative cyclization. UstQ may catalyze the oxidation of a phenol moiety, whereas the ustYa and ustYb are most likely responsible for the remaining two-step oxidations. N-desmethylustiloxin F is then methylated by ustM to yield ustiloxin F which in turn substrate of the cytochrome P450 monooxygenase ustC which catalyzes the formation of S-deoxyustiloxin H. The flavoprotein monooxygenases ustF1 and ustF2 then participate in the modification of the side chain of S-deoxyustiloxin H, leading to the synthesis of an oxime intermediate, via ustiloxin H. Finally, carboxylative dehydration performed by the cysteine desulfurase-like protein ustD yields ustiloxin B (By similarity). The biosynthetic pathway for ustiloxin A is likely similar; only the core peptide changes (Tyr-Val-Ile-Gly) (Probable).
  Evidence for the pathway: curator inference (PMID:25414363)
Member: Oxidase ustYb, gene ustYb, UniProt A0A0A1VA92, EC 1.-.-.-
  Location: Membrane; Single-pass membrane protein
  Function: Oxidase; part of the gene cluster that mediates the biosynthesis of the secondary metabolites ustiloxins A and B, antimitotic tetrapeptides (PubMed:25414363). The precusor ustA is first processed by the subtilisin-like endoprotease kexB that is outside the ustiloxin B gene cluster, at the C-terminal side of Arg-Lys, after transfer to Golgi apparatus through the endoplasmic reticulum (ER). Cleavage by kexB generates the 8 precursor peptides. To process the precursor peptides further, at least two peptidases are necessary to cleave the N-terminal and C-terminal sides of the Tyr-Ala-Ile-Gly and Tyr-Val-Ile-Gly core peptides which serve as backbone for the synthesis of ustiloxins A and B, through cyclization and modification of the tyrosine. Macrocyclization of the core peptides derived from ustA requires the tyrosinase ustQ, as well as the homologous oxidases ustYa and ustYb, and leads to the production of the first cyclization product. This one is N-desmethylustiloxin F in the case of ustiloxin B production. For the formation of N-desmethylustiloxin F, three oxidation steps are required, hydroxylation at the benzylic position, hydroxylation at either the aromatic ring of Tyr or beta-position of Ile, and oxidative cyclization. UstQ may catalyze the oxidation of a phenol moiety, whereas the ustYa and ustYb are most likely responsible for the remaining two-step oxidations. N-desmethylustiloxin F is then methylated by ustM to yield ustiloxin F which in turn substrate of the cytochrome P450 monooxygenase ustC which catalyzes the formation of S-deoxyustiloxin H. The flavoprotein monooxygenases ustF1 and ustF2 then participate in the modification of the side chain of S-deoxyustiloxin H, leading to the synthesis of an oxime intermediate, via ustiloxin H. Finally, carboxylative dehydration performed by the cysteine desulfurase-like protein ustD yields ustiloxin B (By similarity). The biosynthetic pathway for ustiloxin A is likely similar; only the core peptide changes (Tyr-Val-Ile-Gly) (Probable).
  Evidence for the pathway: curator inference (PMID:25414363)
